Automatic matches of the figure's words to Homo sapiens gene names (unchecked): CS, MTOR, CDH1, CDH2, ALDH1A1

Caption: The potential mechanisms underlying EOC chemoresistance and the sensitizing effect of PI3K inhibition
Paper: Inhibition of PI3K/Akt/mTOR signaling pathway alleviates ovarian cancer chemoresistance through reversing epithelial-mesenchymal transition and decreasing cancer stem cell marker expression. Junli Deng, et al. BMC Cancer. 2019;19:618. PMC6591840, F5
Pathway figure: Potential mechanisms underlying EOC chemoresistance and the sensitizing effect of PI3K inhibition
